Possible Homo sapiens genes, matched automatically to the figure's text: TGFB1, TGFB2, TGFBR3, SMURF1, SMAD6, TRAF6, SMAD2, SMAD3, SMAD7, SKI, SMURF2, RARA, AHR, VDR, GLIS3, RARB, SOX5, RUNX3, IRF7, FOXH1

Caption: Ingenuity Pathway Analysis was used to depict the pathway and highlight the position of genes that are associated with COPD (tan) or asthma/COPD overlap (green) in GWAS and/or harbor asthma-associated differential methylation (purple). Selected biological functions (shown in light blue) were added to the network. Direct and indirect interactions are shown as solid and dashed lines, respectively. The primary data are found in Refs. , , , –.
Paper: Of Pleiotropy and Trajectories: Does the TGFB Pathway Link Childhood Asthma and COPD?. Avery DeVries, et al. J Allergy Clin Immunol. 2018 Jun;141(6):1992-1996. PMC5996766, Figure 1
Pathway figure: Of Pleiotropy and Trajectories: Does the TGFB Pathway Link Childhood Asthma and COPD?
